Organism: Homo sapiens

Receptors in cell-cell communication lists:
- NR3C1 (Glucocorticoid receptor): listed by MetaLinksDB; metabolite activation; score 969
- NR3C2 (Mineralocorticoid receptor): listed by MetaLinksDB; metabolite activation; score 797

Ligand: Cortisone